EC 1.8.3.1: sulfite oxidase (BRENDA) (part 2 of 5)

Nakamura, T.; Meyer, C.; Sano, H. Molecular cloning and characterization of plant genes encoding novel peroxisomal molybdoenzymes of the sulphite oxidase family (2002), J. Exp. Bot., 53, 1833-1836.
Organisms: Arabidopsis sp., Oryza sativa
Cofactors: Molybdenum (molybdoenzyme) [Arabidopsis sp.]
Metals and ions: Molybdenum (molybdoenzyme) [Oryza sativa]
Localisation: peroxisome [Arabidopsis sp., Oryza sativa]

Nowak, K.; Luniak, N.; Witt, C.; Wustefeld, Y.; Wachter, A.; Mendel, R.R.; Hansch, R. Peroxisomal localization of sulfite oxidase separates it from chloroplast-based sulfur assimilation (2004), Plant Cell Physiol., 45, 1889-1894.
Organisms: Arabidopsis thaliana
Protein: SOX (Q9S850)
Localisation: peroxisome (nearly exclusively in)
Source tissue: leaf

Schrader, N.; Fischer, K.; Theis, K.; Mendel, R.R.; Schwarz, G.; Kisker, C. The crystal structure of plant sulfite oxidase provides insights into sulfite oxidation in plants and animals (2003), Structure, 11, 1251-1263.
Organisms: Arabidopsis thaliana
Protein: SOX (Q9S850)
Natural substrates and products: the enzyme is believed to detoxify excess sulfite that is produced during sulfur assimilation, or due to air pollution
Metals and ions: Molybdenum (dimeric enzyme contains only a single molybdenum cofactor domain without an additional redox center)
Localisation: peroxisome
Crystal structure: vapour diffusion method, apoenzyme at 2.6 A resolution

Schwarz, G.; Mendel, R.R. Molybdenum Cofactor Biosynthesis and Molybdenum Enzymes (2006), Annu. Plant Biol., 57, 623-647.
Organisms: Arabidopsis thaliana
Substrates and products: sulfite + H2O + O2 -> sulfate + hydrogen peroxide
Cofactors: molybdopterin
Metals and ions: Molybdenum (molybdenum covalently bound to two sulfur atoms of a unique tricyclic pterin moiety referred to as molybdopterin, essential for dimerization of the enzyme)
Localisation: peroxisome
Subunits: homodimer (2 * 45000, the enzyme is inactive as monomer and dimerization depends on the presence of molybdenum)
Molecular weight: 45000 Da (2 * 45000, the enzyme is inactive as monomer and dimerization depends on the presence of molybdenum)
Names used: PSO; SO

Brokx, S.J.; Rothery, R.A.; Zhang, G.; Ng, D.P.; Weiner, J.H. Characterization of an Escherichia coli sulfite oxidase homologue reveals the role of a conserved active site cysteine in assembly and function (2005), Biochemistry, 44, 10339-10348.
Organisms: Escherichia coli
Substrates and products: The optimal substrate or precise physiological role for YedYZ in Escherichia coli and its well-conserved orthologs in other bacteria remains unknown.
Metals and ions: Molybdenum
Localisation: cytoplasmic membrane (wild type enzyme); periplasm (mutant enzyme C102S)
Variants: C102S (different location compared to the wild type enzyme)
Purification: nickel affinity chromatography
Names used: sulfite oxidase homologue; YedY (soluble periplasmic catalytic subunit of the oxidoreductase containing a molybdo-molybdopterin form of the molybdenum cofactor); YedYZ (soluble catalytic subunit with a twin arginine leader sequence for export to the periplasm by the Tat translocation system)

Astashkin, A.V.; Hood, B.L.; Feng, C.; Hille, R.; Mendel, R.R.; Raitsimring, A.M.; Enemark, J.H. Structures of the Mo(V) forms of sulfite oxidase from Arabidopsis thaliana by pulsed EPR spectroscopy (2005), Biochemistry, 44, 13274-13281.
Organisms: Arabidopsis thaliana
Protein: SOX (Q9S850)
Substrates and products: sulfite + H2O + A -> SO42- + AH2
Metals and ions: Mo
pH range: 6-10
Names used: At-SO

Feng, C.; Wilson, H.L.; Tollin, G.; Astashkin, A.V.; Hazzard, J.T.; Rajagopalan, K.V.; Enemark, J.H. The pathogenic human sulfite oxidase mutants G473D and A208D are defective in intramolecular electron transfer (2005), Biochemistry, 44, 13734-13743.
Organisms: Homo sapiens
Substrates and products: sulfite + H2O + A -> SO42- + AH2
KM: 0.00129 mM for sulfite (wild type enzyme in 20 mM Tris at pH 6.0); 0.00453 mM for sulfite (mutant enzyme G473A in 20 mM Tris at pH 6.0); 0.00825 mM for sulfite (wild type enzyme in 20 mM Tris at pH 8.5); 0.0692 mM for sulfite (mutant enzyme A208D in 20 mM Tris at pH 6.0); 0.107 mM for sulfite (mutant enzyme G473A in 20 mM Tris at pH 8.5); 1.39 mM for sulfite (mutant enzyme A208D in 20 mM Tris at pH 8.5); 1.66 mM for sulfite (mutant enzyme G473D in 20 mM Tris at pH 6.0); 1.91 mM for sulfite (mutant enzyme G473W in 20 mM Tris at pH 6.0); 2.03 mM for sulfite (mutant enzyme G473W in 20 mM Tris at pH 8.5); 2.04 mM for sulfite (mutant enzyme G473D in 20 mM Tris at pH 8.5)
kcat: 0.14 s-1 for sulfite (mutant enzyme G473D in 20 mM Tris at pH 6.0); 0.15 s-1 for sulfite (mutant enzyme A208D in 20 mM Tris at pH 6.0); 0.54 s-1 for sulfite (mutant enzyme G473D in 20 mM Tris at pH 8.5); 0.6 s-1 for sulfite (mutant enzyme G473W in 20 mM Tris at pH 6.0); 0.75 s-1 for sulfite (mutant enzyme A208D in 20 mM Tris at pH 8.5); 2.48 s-1 for sulfite (mutant enzyme G473W in 20 mM Tris at pH 8.5); 4.15 s-1 for sulfite (mutant enzyme G473A in 20 mM Tris at pH 6.0); 13.2 s-1 for sulfite (wild type enzyme in 20 mM Tris at pH 6.0); 26.9 s-1 for sulfite (wild type enzyme in 20 mM Tris at pH 8.5); 28.4 s-1 for sulfite (mutant enzyme G473A in 20 mM Tris at pH 8.5)
Variants: A208D (the intramolecular electron transfer rate constants at pH 6.0 are decreased by 3 orders of magnitude relative to that of the wild type, the active site structure of the Mo(V) form of A208D is different from that of the wild type); G473A (dimer); G473D (monomer, the Mo(V) active site structure is similar to that of the wild type, and the IET rate constant is only 2.6fold smaller than that of the wild type); G473D/R212A (shows no intramolecular electron transfer rate); G473W (monomer)
Subunits: dimer (wild type enzyme, mutant enzymes G473A and A208D); monomer (mutant enzymes G473D and G473W)
Cloning: expressed in Escherichia coli strain TP1000
Purification: Superdex 200 FPLC column gel filtration
Names used: SO

Wilson, H.L.; Wilkinson, S.R.; Rajagopalan, K.V. The G473D mutation impairs dimerization and catalysis in human sulfite oxidase (2006), Biochemistry, 45, 2149-2160.
Organisms: Homo sapiens
Substrates and products: sulfite + cytochrome c -> sulfate + reduced cytochrome c
Metals and ions: Molybdenum (consists of a single molybdenum atom coordinated through the dithiolene group of a single molybdopterin molecule)
KM: 0.00043 mM for cytochrome c (mutant enzyme G473A, pH 8.5); 0.00082 mM for cytochrome c (mutant enzyme G473A, pH 7.0); 0.00123 mM for cytochrome c (mutant enzyme G473A, pH 6.0); 0.00129 mM for sulfite (wild type enzyme, pH 6.0); 0.00141 mM for cytochrome c (wild type enzyme, pH 7.0); 0.00162 mM for sulfite (wild type enzyme, pH 6.5); 0.00173 mM for cytochrome c (wild type enzyme, pH 6.0); 0.00272 mM for sulfite (wild type enzyme, pH 7.0); 0.00339 mM for sulfite (wild type enzyme, pH 7.5); 0.00371 mM for cytochrome c (mutant enzyme G473D, pH 8.6); 0.00435 mM for sulfite (wild type enzyme, pH 8.0); 0.0044 mM for cytochrome c (wild type enzyme, pH 8.5); 0.00453 mM for sulfite (mutant enzyme G473A, pH 6.0); 0.00474 mM for cytochrome c (mutant enzyme G473D, pH 8.0); 0.00536 mM for sulfite (mutant enzyme G473A, pH 7.0); 0.00536 mM for cytochrome c (mutant enzyme G473W, pH 8.5); 0.00825 mM for sulfite (wild type enzyme, pH 8.5); 0.014 mM for cytochrome c (mutant enzyme G473D, pH 7.5); 0.0172 mM for sulfite (mutant enzyme G473A, pH 7.4); 0.0221 mM for sulfite (wild type enzyme, pH 9.0); 0.0357 mM for cytochrome c (mutant enzyme G473W, pH 7.0); 0.0362 mM for cytochrome c (mutant enzyme G473D, pH 7.0); 0.0487 mM for sulfite (mutant enzyme G473A, pH 8.0); 0.0635 mM for cytochrome c (mutant enzyme G473D, pH 6.5); 0.0671 mM for sulfite (wild type enzyme, pH 9.5); 0.0905 mM for cytochrome c (mutant enzyme G473W, pH 6.0); 0.107 mM for sulfite (mutant enzyme G473A, pH 8.5); 0.107 mM for cytochrome c (mutant enzyme G473D, pH 6.0); 0.33 mM for sulfite (mutant enzyme G473W, pH 7.0); 0.623 mM for sulfite (mutant enzyme G473D, pH 7.0); 0.774 mM for sulfite (mutant enzyme G473A, pH 9.1); 0.99 mM for sulfite (mutant enzyme G473D, pH 6.5); 1.063 mM for sulfite (mutant enzyme G473D, pH 7.5); 1.223 mM for sulfite (mutant enzyme G473D, pH 8.0); 1.66 mM for sulfite (mutant enzyme G473D, pH 6.0); 1.91 mM for sulfite (mutant enzyme G473W, pH 6.0); 2.034 mM for sulfite (mutant enzyme G473W, pH 8.5); 2.04 mM for sulfite (mutant enzyme G473D, pH 8.5); 3.684 mM for sulfite (mutant enzyme G473A, pH 10.0); 10.41 mM for sulfite (mutant enzyme G473W, pH 9.0); 25.88 mM for sulfite (mutant enzyme G473D, pH 9.1)
kcat: 0.14 s-1 for sulfite (mutant enzyme G473D, pH 6.0); 0.28 s-1 for sulfite (mutant enzyme G473D, pH 6.5); 0.34 s-1 for cytochrome c (mutant enzyme G473D, pH 6.0); 0.42 s-1 for sulfite (mutant enzyme G473D, pH 9.1); 0.48 s-1 for cytochrome c (mutant enzyme G473D, pH 8.6); 0.5 s-1 for sulfite (mutant enzyme G473D, pH 7.0); 0.53 s-1 for cytochrome c (mutant enzyme G473D, pH 6.5); 0.54 s-1 for sulfite (mutant enzyme G473D, pH 8.5); 0.57 s-1 for sulfite (mutant enzyme G473D, pH 7.5); 0.58 s-1 for sulfite (mutant enzyme G473D, pH 8.0); 0.59 s-1 for cytochrome c (mutant enzyme G473D, pH 8.0); 0.6 s-1 for sulfite (mutant enzyme G473W, pH 6.0); 0.62 s-1 for cytochrome c (mutant enzyme G473D, pH 7.5); 0.78 s-1 for cytochrome c (mutant enzyme G473D, pH 7.0); 1.35 s-1 for sulfite (mutant enzyme G473W, pH 9.0); 1.67 s-1 for cytochrome c (mutant enzyme G473W, pH 6.0); 1.8 s-1 for sulfite (mutant enzyme G473W, pH 7.0); 1.95 s-1 for cytochrome c (mutant enzyme G473W, pH 8.5); 2.48 s-1 for sulfite (mutant enzyme G473W, pH 8.5); 2.94 s-1 for cytochrome c (mutant enzyme G473W, pH 7.0); 3.83 s-1 for cytochrome c (mutant enzyme G473A, pH 6.0); 4.15 s-1 for sulfite (mutant enzyme G473A, pH 6.0); 12.4 s-1 for cytochrome c (wild type enzyme, pH 6.0); 12.8 s-1 for cytochrome c (mutant enzyme G473A, pH 7.0); 13.2 s-1 for sulfite (wild type enzyme, pH 6.0); 15.1 s-1 for sulfite (mutant enzyme G473A, pH 10.0); 15.9 s-1 for sulfite (mutant enzyme G473A, pH 7.0); 17.7 s-1 for sulfite (wild type enzyme, pH 6.5); 18.1 s-1 for cytochrome c (wild type enzyme, pH 7.0); 21.6 s-1 for sulfite (mutant enzyme G473A, pH 7.4); 24.2 s-1 for sulfite (wild type enzyme, pH 7.0); 24.7 s-1 for sulfite (wild type enzyme, pH 7.5); 25.4 s-1 for cytochrome c (mutant enzyme G473A, pH 8.5); 25.7 s-1 for sulfite (wild type enzyme, pH 9.0); 25.9 s-1 for sulfite (wild type enzyme, pH 8.0); 26.2 s-1 for sulfite (mutant enzyme G473A, pH 8.0); 26.3 s-1 for sulfite (wild type enzyme, pH 9.5); 26.9 s-1 for cytochrome c (wild type enzyme, pH 8.5); 26.9 s-1 for sulfite (wild type enzyme, pH 8.5); 28.4 s-1 for sulfite (mutant enzyme G473A, pH 8.5); 31.9 s-1 for sulfite (mutant enzyme G473A, pH 9.1)
Variants: G473A (mutant is able to dimerize and has steady-state activity comparable to that of the wild type, stopped-flow analysis of the reductive half-reaction of this variant yields a rate constant nearly 3 times higher than that of the wild type); G473D (monomer, mutant is severely impaired both in the ability to bind sulfite and in catalysis, with a second-order rate constant 5 orders of magnitude lower than that of the wild type, significant random-coil formation); G473W (monomer, mutant with 5fold higher activity than G473D and nearly wild-type activity at pH 7.0 when ferricyanide is the electron acceptor, significant random-coil formation); R212A/G473D (mutant is able to oligomerize but has undetectable activity, significant random-coil formation)
Subunits: dimer (2 * 52000, wild type enzyme, sedimentation equilibrium analysis); monomer (1 * 52000, mutant G473D, calculation from amino acid sequence); monomer (1 * 53500, mutant G473D, gel filtration and sedimentation equilibrium analysis); monomer (1 * 54500, mutant G473W, sedimentation equilibrium analysis); monomer (1 * 66600, double mutant R212A/G473D, sedimentation equilibrium analysis)
Molecular weight: 52000 Da (1 * 52000, mutant G473D, calculation from amino acid sequence); 52000 Da (2 * 52000, wild type enzyme, sedimentation equilibrium analysis); 53500 Da (1 * 53500, mutant G473D, gel filtration and sedimentation equilibrium analysis); 54500 Da (1 * 54500, mutant G473W, sedimentation equilibrium analysis); 66600 Da (1 * 66600, double mutant R212A/G473D, sedimentation equilibrium analysis); 101000 Da (wild type enzyme, sedimentation equilibrium analysis)
pH range: 6-10
Temperature optimum: 25 °C
Cloning: expressed in Escherichia coli strain TP1000
Purification: phenyl-Sepharose column chromatography and Superdex 200 16/60 FPLC column gel filtration
Names used: SO

Negishi, A.; Muraoka, T.; Maeda, T.; Takeuchi, F.; Kanao, T.; Kamimura, K.; Sugio, T. Growth inhibition by tungsten in the sulfur-oxidizing bacterium Acidithiobacillus thiooxidans (2005), Biosci. Biotechnol. Biochem., 69, 2073-2080.
Organisms: Acidithiobacillus thiooxidans, Acidithiobacillus thiooxidans NB1-3
Substrates and products: sulfite + H2O + A -> SO42- + AH2 [Acidithiobacillus thiooxidans, Acidithiobacillus thiooxidans NB1-3]
Inhibitors (-): Ni2+ (stronger inhibition at pH 7.0 than at pH 3.0) [Acidithiobacillus thiooxidans]; sodium tungstate (at pH 7.5 sodium tungstate inhibits enzyme activity as follows: 1 mM 8% inhibition, 3 mM 36% inhibition, 10 mM 49% inhibition, 50 mM complete inhibition, stronger inhibition at pH 7.0 than at pH 3.0) [Acidithiobacillus thiooxidans]
pH optimum: 7.5 [Acidithiobacillus thiooxidans]
Temperature optimum: 30 °C [Acidithiobacillus thiooxidans]

Di Salle, A.; DErrico, G.; La Cara, F.; Cannio, R.; Rossi, M. A novel thermostable sulfite oxidase from Thermus thermophilus: characterization of the enzyme, gene cloning and expression in Escherichia coli (2006), Extremophiles, 10, 587-598.
Organisms: Thermus thermophilus, Thermus thermophilus AT62
Substrates and products: sulfite + H2O + A -> SO42- + AH2 [Thermus thermophilus, Thermus thermophilus AT62]
Metals and ions: K+ (45-100 mM, 54-88% increase of activity) [Thermus thermophilus]; Molybdenum (the addition of molybdenum to culture media at a concentration of 2.07 mM molybdate leads to a 4fold increase in activity) [Thermus thermophilus]; NH4+ (30 mM, 74% increase of activity) [Thermus thermophilus]
Activators (+): EDTA [Thermus thermophilus]; Molybdenum (the addition of molybdenum to culture media at a concentration of 2.07 mM molybdate leads to a 4fold increase in activity) [Thermus thermophilus]; molybdenum concentrations higher than 2.07 mM do not show increase of enzyme activity [Thermus thermophilus]
Inhibitors (-): arsenite (7.4 mM, 50% inhibition) [Thermus thermophilus]; Ca2+ [Thermus thermophilus]; inhibition at 400 mM salt concentrations; no inhibition by periodate or 80 mM sulfate [Thermus thermophilus]
Ki: 9.4 mM for Ca2+ [Thermus thermophilus]
kcat: 0.4 s-1 for sulfite [Thermus thermophilus]; 53.32 s-1 for sulfite [Thermus thermophilus]
Specific activity: 0.191 µmol/min/mg (crude cell extract) [Thermus thermophilus]; 56.67 µmol/min/mg (after 297fold purification) [Thermus thermophilus]
Localisation: periplasm [Thermus thermophilus]
Molecular weight: 38000 Da (gel filtration) [Thermus thermophilus]; 39100 Da (SDS-PAGE) [Thermus thermophilus]
pH optimum: 11 [Thermus thermophilus]
Temperature optimum: 60 °C [Thermus thermophilus]
pI: 6.8 [Thermus thermophilus]
Thermal stability: 50-80 °C (The enzyme retains 100% of residual activity up to 7 h of incubation at 50°C. Half life times of the enzyme at 60, 70 and 80°C are respectively 8, 6.5 and 1.5 h. The enzyme retains 30% of activity at 25°C and 45% at 90°C.) [Thermus thermophilus]
Cloning: expressed in Escherichia coli strain TP1000 [Thermus thermophilus]
Purification: DEAE 52 column chromatography, Superdex X26 gel filtration and hydroxyapatite column chromatography [Thermus thermophilus]
Names used: SO [Thermus thermophilus]; sulfite oxidase [Thermus thermophilus]

Harris, H.H.; George, G.N.; Rajagopalan, K.V. High-resolution EXAFS of the active site of human sulfite oxidase: comparison with density functional theory and X-ray crystallographic results (2006), Inorg. Chem., 45, 493-495.
Organisms: Homo sapiens
Metals and ions: Molybdenum molybdenum enzyme

Hemann, C.; Hood, B.L.; Fulton, M.; Haensch, R.; Schwarz, G.; Mendel, R.R.; Kirk, M.L.; Hille, R. Spectroscopic and kinetic studies of Arabidopsis thaliana sulfite oxidase: nature of the redox-active orbital and electronic structure contributions to catalysis (2005), J. Am. Chem. Soc., 127, 16567-16577.
Organisms: Arabidopsis thaliana
Substrates and products: selenite + ferricyanide + H2O -> ? + ferrocyanide (approximately 5% of the observed sulfite activity); sulfite + cytochrome c -> sulfate + reduced cytochrome c (significantly slower activity than that observed with ferricyanide); sulfite + ferricyanide + H2O -> sulfate + ferrocyanide
Metals and ions: Molybdenum
Subunits: monomer (1 * 43300)
Molecular weight: 43300 Da (1 * 43300)
pH optimum: 8.5
pH range: 6-10
Cloning: expressed in Escherichia coli strain TP1000
Purification: Ni-NTA column chromatography and Mono-Q column chromography
Names used: SO

Astashkin, A.V.; Feng, C.; Raitsimring, A.M.; Enemark, J.H. 17O ESEEM Evidence for Exchange of the Axial Oxo Ligand in the Molybdenum Center of the High pH Form of Sulfite Oxidase (2005), J. Am. Chem. Soc., 127, 502-503.
Organisms: Homo sapiens
Metals and ions: Molybdenum sulfite oxidation occurs at the dioxomolybdenum center of the enzyme
Names used: SO

D'Errico, G.; Di Salle, A.; La Cara, F.; Rossi, M.; Cannio, R. Identification and characterization of a novel bacterial sulfite oxidase with no heme binding domain from Deinococcus radiodurans (2006), J. Bacteriol., 188, 694-701.
Organisms: Deinococcus radiodurans
Substrates and products: sulfite + H2O + A -> SO42- + AH2
Metals and ions: NaCl (up to a concentration of 100 mM, up to 2fold activation); Sodium arsenate (up to a concentration of 5 mM, up to 2fold activation)
Activators (+): Tris-acetate (up to a concentration of 70 mM, up to 2fold activation); Tris-HCl (up to a concentration of 70 mM, up to 2fold activation)
Inhibitors (-): EDTA (20 mM, 50% inhibition); imidazole (0.1 mM, complete inhibition); KCl (30 mM, 50% inhibition); KNO3 (3 mM, 50% inhibition); NaCl (150 mM, 50% inhibition); NiCl2 (0.1 mM, complete inhibition); potassium phosphate (20 mM, pH 8.0, 50% inhibition); Sodium arsenate (7 mM, 50% inhibition); Sodium sulfate (20 mM, 50% inhibition); Tris-acetate (80 mM, pH 8.0, 50% inhibition); Tris-HCl (100 mM, pH 8.0, 50% inhibition)
KM: 0.0945 mM for sulfite
Subunits: dimer (2 * 40250, gel filtration)
Molecular weight: 38940 Da (calculated from sequence of cDNA); 40250 Da (2 * 40250, gel filtration); 43000 Da (His-tagged enzyme, SDS-PAGE); 44300 Da (gel filtration)
Temperature optimum: 55 °C
Temperature range: 30-60 °C
pI: 6.09
Thermal stability: 45-60 °C (half-lives of 10 min at 60°C, 30 min at 55°C, and 3 h at 45°C, respectively)
Cloning: expressed in Escherichia coli strains BL21-CodonPlus(DE3)-RIL and TP1000
Purification: His-Select HF nickel affinity gel column chromatography
Names used: SO

Haensch, R.; Lang, C.; Riebeseel, E.; Lindigkeit, R.; Gessler, A.; Rennenberg, H.; Mendel, R.R. Plant sulfite oxidase as novel producer of H2O2: combination of enzyme catalysis with a subsequent non-enzymatic reaction step (2006), J. Biol. Chem., 281, 6884-6888.
Organisms: Arabidopsis thaliana
Substrates and products: the enzyme does not react with cytochrome c; sulfite + ferricyanide + H2O -> sulfate + ferrocyanide; sulfite + O2 + H2O -> sulfate + hydrogen peroxide
Cofactors: the enzyme is lacking the heme domain that is known from vertebrate sulfite oxidase
Metals and ions: Molybdenum
KM: 0.0226 mM for sulfite (using ferricyanide as electron acceptor)
kcat: 4500 s-1 for sulfite
Localisation: peroxisome
Source tissue: leaf; root
Storage: 4°C, 250-300 mM NaCl, several weeks, stable
Cloning: expressed in Escherichia coli strain TP1000
Purification: nickelnitrilotriacetic acid superflow matrix followed by anion exchange chromatography on a SourceQ15 column
Names used: SO; sulfite:oxygen oxidoreductase

Ganai, B.A.; Masood, A.; Zargar, M.A.; Syed, M.B. Kinetics of sulfite oxidase purified from Malva sylvestris (2006), J. Ind. Pollut. Contr., 22, 77-82.
Organisms: Malva sylvestris
Substrates and products: sodium sulfite + H2O + A -> NaSO42- + AH2
Source tissue: leaf
pH optimum: 7.8
Temperature optimum: 30 °C
Purification: acetone fractionation, ion exchange chromatography and Sephadex gel filtration

Haensch, R.; Mendel, R.R. Sulfite oxidation in plant peroxisomes (2005), Photosynth. Res., 86, 337-343.
Organisms: Arabidopsis thaliana
Substrates and products: No activity is found with cytochrome c as electron acceptor, since the heme domain known to mediate electron transfer between the molybdenum cofactor-domain and cytochrome c in rat hepatic SO is missing in the plant enzyme; sulfite + H2O + ferricyanide => sulfate + ferrocyanide
Metals and ions: Molybdenum
KM: 0.0338 mM for sulfite (using ferricyanide as electron acceptor)
Localisation: chloroplast; peroxisome
Source tissue: leaf
Molecular weight: 43300 Da (calculated from sequence of cDNA)
Names used: At-SO

Herken, E.N.; Kocamaz, E.; Kucukatay, M.B.; Vural, H.; Demirin, H.; Kucukatay, V. Ceruloplasmin, copper, selenium, iron, zinc, and manganese levels in normal and sulfite oxidase deficient rat plasma: effects of sulfite exposure (2008), Biol. Trace Elem. Res., 123, 202-210.
Organisms: Rattus norvegicus
Inhibitors (-): maintaining animals on high tungsten, low molybdenum diet, effectively induces SOX deficiency
Source tissue: liver (rats maintained on standard rat chow and tap water exhibit high level of hepatic SOX activity)
Variants: SOX activity is almost devoid in SOX-deficient rats with respect to controls. In SOX-deficient rats, plasma levels of selenium, iron, and zinc are unaffected by sulfite. Plasma level of Mn is decreasing, while plasma Cu level is increased. Treating SOX-deficient groups with sulfite does not alter plasma level of Mn but makes plasma level of Cu back to its normal level. In SOX-deficient rats, plasma ceruloplasmin ferroxidase activities are lower compared to normal control without sulfite treatment
Names used: SOX; sulfite oxidase

Muffler, K.; Ulber, R. Fed-batch cultivation of the marine bacterium Sulfitobacter pontiacus using immobilized substrate and purification of sulfite oxidase by application of membrane adsorber technology (2008), Biotechnol. Bioeng., 99, 870-875.
Organisms: Sulfitobacter pontiacus
Protein: strain DSMZ 10014; DSMZ 10014
Cofactors: AMP independent
Inhibitors (-): sodium sulfite (a high initial concentration of sodium sulfite decreases dramatically the enzyme expression)
Specific activity: 9.2 µmol/min/mg; 9.2 µmol/min/mg (crude extract); 188 µmol/min/mg (20fold purified enzyme)
Localisation: soluble
Purification: by cation-exchange adsorber and ultra filtration, 20fold purified
Application: food industry (biosensor for detection of sulfite in food and beverages); food industry (useful for establishing biosensor systems for detection of sulfite in food and beverages considering the high sensitivity of biosensors and the increasing demand for such biosensor devices)
Names used: sulfite oxidase; sulfite: acceptor oxidoreductase; sulfite:acceptor oxidoreductase

Herken, E.N.; Kocamaz, E.; Erel, O.; Celik, H.; Kucukatay, V. Effect of sulfite treatment on total antioxidant capacity, total oxidant status, lipid hydroperoxide, and total free sulfydryl groups contents in normal and sulfite oxidase-deficient rat plasma (2008), Cell Biol. Toxicol., 25, 355-362.
Organisms: Rattus norvegicus
Inhibitors (-): maintaining the animal on low-molybdenum, high-tungsten diet, leads to an effective production of SOX deficiency
Source tissue: blood plasma; liver
Variants: SOX activity in SOX-deficient animals is significantly reduced by 95-99%. In SOX-deficient rats, sulfite treatment causes a significant increase in the plasma lipid hydroperoxide and total oxidant status levels, while -SH content of rat plasma significantly decreases compared to the control. Significant decrease in plasma total antioxidant capacity level by sulfite treatment
Application: sulfite treatment may cause oxidative stress, and SOX normal animal copes with this stressful condition due to oxidative/antioxidative balance, whereas SOX-deficent rats, which are an exaggerated model for the normal human situation, cannot handle the sulfite-dependent oxidative stress
Names used: SOX

Pal, K.; Chaudhury, P.K.; Sarkar, S. Structure of the Michaelis complex and function of the catalytic center in the reductive half-reaction of computational and synthetic models of sulfite oxidase (2007), Chemistry, 2, 956-964.
Organisms: synthetic construct
Substrates and products: sulfite + H2O + A -> sulfate + AH2 (the initial step in the oxygen-atom transfer reaction with HSO3- takes place by oxoanionic binding of the substrate to the MoVI center with the formation of a stable Michaelis complex)
Metals and ions: Mo (the oxygen-atom transfer reactions involve the formation of the stable intermediate (MoO2HSO3)- through oxoanionic binding of HSO3- at the Mo center)

Peariso, K.; Helton, M.E.; Duesler, E.N.; Shadle, S.E.; Kirk, M.L. Sulfur K-edge spectroscopic investigation of second coordination sphere effects in oxomolybdenum-thiolates: relationship to molybdenum-cysteine covalency and electron transfer in sulfite oxidase (2007), Inorg. Chem., 46, 1259-1267.
Organisms: synthetic construct
Substrates and products: Oax-Mo-Sthiolate-C dihedral angles near 90° effectively eliminate covalency contributions to the Mo(xy) redox orbital from the thiolate sulfur. The Oax-Mo-Sthiolate-C dihedral angle is shown to have a pronounced effect on the relative intensity ratios of the XAS spin-allowed S(1s)fSv(p) + Mo-(xy) and S(1s)fSv(p) + Mo(xz,yz) transitions
Crystal structure: crystal structure of (3,5-dimethyltrispyrazol-1-yl)borate MoO(2-mercaptobenzyl alcohol), the first oxomolybdenum monothiolate to possess an Oax-Mo-Sthiolate-C dihedral angle of ca. 90°

Wallace, D.; Gibson, L.T.; Reglinski, J.; Spicer, M.D. [Mo(Tm(Me))(O)2Cl]: an alternative functional model of sulfite oxidase (2007), Inorg. Chem., 46, 3804-3806.
Organisms: synthetic construct
Substrates and products: sulfite + H2O + A -> sulfate + AH2
Application: alternative functional model ([Mo(TmMe)(O)2Cl]) of the metalloenzyme sulfite oxidase undergoes oxygen atom transfer chemistry and performs the primary function of the enzyme, sulfite oxidation

Doonan, C.J.; Wilson, H.L.; Bennett, B.; Prince, R.C.; Rajagopalan, K.V.; George, G.N. MoV electron paramagnetic resonance of sulfite oxidase revisited: the low-pH chloride signal (2008), Inorg. Chem., 47, 2033-2038.
Organisms: Homo sapiens
Substrates and products: sulfite + H2O + A -> sulfate + AH2 (the active site of the native enzyme can adopt both six-coordinate and five-coordinate geometries, which may be important in the catalytic mechanism, which may involve the binding of anions such as sulfite directly to Mo)
Metals and ions: Mo (direct coordination of molybdenum by chloride. Increase in Mo-S/Cl ligation with reduced conditions of low-pH Cl- formation, relative to those of high-pH formation)

Raitsimring, A.M.; Astashkin, A.V.; Feng, C.; Wilson, H.L.; Rajagopalan, K.V.; Enemark, J.H. Studies of the Mo(V) center of the Y343F mutant of human sulfite oxidase by variable frequency pulsed EPR spectroscopy (2008), Inorg. Chim. Acta, 361, 941-946.
Organisms: Homo sapiens
Substrates and products: sulfite + H2O + A -> sulfate + AH2
Metals and ions: Mo
Variants: Y343F (under low pH conditions the active site of Y343F is in the blocked form, with the Mo(V) center coordinated by sulfate. The Y343F mutation increases the apparent pKa of the transition from the low pH to high pH forms by ca. 2 pH units. An additional low pH form that has no exchangeable protons)
Cloning: wild-type and mutant Y343F
Purification: wild-type and mutant Y343F

Kucukatay, V.; Bor-Kucukatay, M.; Atsak, P.; Agar, A. Effect of ingested sulfite on hippocampus antioxidant enzyme activities in sulfite oxidase competent and deficient rats (2007), Int. J. Neurosci., 117, 971-983.
Organisms: Rattus norvegicus
Substrates and products: sulfite + H2O + A -> sulfate + AH2
Inhibitors (-): administration of high-tungsten/low molybdenum regimen leads to deficiency in SOX
Source tissue: liver
Variants: SOX-deficient rats, exposure to sulfite has no effect on hippocampus antioxidant enzymes superoxidase dismutase, catalase, and glutathione peroxidase
Application: sulfite treatment may cause oxidative stress and competent animals in SOX cope with this stressful conditions by increase in all antioxidant enzyme activities
Names used: SOX

Astashkin, A.V.; Johnson-Winters, K.; Klein, E.L.; Byrne, R.S.; Hille, R.; Raitsimring, A.M.; Enemark, J.H. Direct demonstration of the presence of coordinated sulfate in the reaction pathway of Arabidopsis thaliana sulfite oxidase using 33S labeling and ESEEM spectroscopy (2007), J. Am. Chem. Soc., 129, 14800-14810.
Organisms: Arabidopsis thaliana
Substrates and products: sulfite + ferricyanide + H2O -> sulfate + ferrocyanide
Metals and ions: Mo (coordination of sulfate to the Mo(V) center in the blocked form of sulfite oxidase)
pH range: presence of coordinated sulfate in the sulfite reduced low-pH form of the plant enzyme

Doonan, C.J.; Wilson, H.L.; Rajagopalan, K.V.; Garrett, R.M.; Bennett, B.; Prince, R.C.; George, G.N. Modified active site coordination in a clinical mutant of sulfite oxidase (2007), J. Am. Chem. Soc., 129, 9421-9428.
Organisms: Homo sapiens
Substrates and products: sulfite + H2O + A -> sulfate + AH2
Metals and ions: Mo (the wild-type enzyme is five-coordinate with approximately square-based pyramidal geometry)
Variants: R160Q (clinical mutant, has a six-coordinate pseudooctahedral active site with coordination of glutamine Oepsilon to molybdenum)

Dronov, R.; Kurth, D.G.; Moehwald, H.; Spricigo, R.; Leimkuehler, S.; Wollenberger, U.; Rajagopalan, K.V.; Scheller, F.W.; Lisdat, F. Layer-by-layer arrangement by protein-protein interaction of sulfite oxidase and cytochrome c catalyzing oxidation of sulfite (2008), J. Am. Chem. Soc., 130, 1122-1123.
Organisms: Homo sapiens
Substrates and products: sulfite + cytochrome c -> sulfate + reduced cytochrome c
Activators (+): electrocatalytic performance requires a sufficient SOx surface concentration in order to generate a catalytic current, and that the amount of cytochrome c within the assembly is high enough to provide a long-range electron transfer to connect the enzyme to the electrode
KM: 0.31 mM for sulfite
pH optimum: 7
Application: layer-by-layer assembly of globular proteins is feasible without use of polymers as counterpolyelectrolyte, which is interesting for the construction of third-generation biosensors. The assembly is made by co-adsorption of the enzyme SOx and the electron transfer protein cytochrome c
Names used: SOX

Astashkin, A.V.; Johnson-Winters, K.; Klein, E.L.; Feng, C.; Wilson, H.L.; Rajagopalan, K.V.; Raitsimring, A.M.; Enemark, J.H. Structural studies of the molybdenum center of the pathogenic R160Q mutant of human sulfite oxidase by pulsed EPR spectroscopy and 17O and 33S labeling (2008), J. Am. Chem. Soc., 130, 8471-8480.
Organisms: Homo sapiens
Substrates and products: sulfite + H2O + A -> sulfate + AH2
Metals and ions: Mo
Variants: R160Q (at least three different Mo(V) species of R160Q exist as a function of pH (low pH type 1 and type 2, and high-pH). Mo(V) species with a blocked form of sulfite oxidase, with sulfate coordinated to the Mo center is the only species at pH higher or equal as 6 and remains a significant form at physiological pH, is six-coordinate and has a nearby exchangeable proton that is likely to be hydrogen-bonded to an oxygen of the sulfate ligand. The blocked structure of R160Q represents a catalytic dead end that contributes to the lethality of this mutant under physiological conditions)
Cloning: recombinant R160Q
Purification: recombinant R160Q